Protein: Slc12a5 (solute carrier family 12, member 5)
Species: Mus musculus
Database: PhosphoSitePlus regulatory sites
Protein type: Membrane protein, integral; Membrane protein, multi-pass; Transporter; Transporter, SLC family
UniProt: Q91V14-2

Modified sites with a known effect (11):
- T906 phosphorylation: SAYTYEKtLVMEQRS | domain SLC12 | function: activity, inhibited | process: neural plasticity | note: regulates hyperpolarizing synaptic inhibition and adulthood cognitive function | PMID 27025876; 31396048
- Y926 phosphorylation: SDISAYTyEKTLVME | domain SLC12 | function: protein degradation | note: decreases the cell surface stability of SLC12A5 (aka KCC2) | PMID 20600929
- T929 phosphorylation: SAYTYEKtLVMEQRS | domain SLC12 | function: activity, inhibited | process: cell growth, altered | note: necessary for neuronal proliferation and /or migration in developing forebrain | PMID 31615901
- S932 phosphorylation: EREREIQsITDESRG | domain SLC12 | function: activity, induced | note: transport activity increased | PMID 30201606
- S940 phosphorylation: ITDESRGsIRRKNPA | domain SLC12 | function: activity, induced; protein stabilization | process: neural plasticity; endocytosis, inhibited | PMID 21532577; 22171026; 25546454; 25733865; 31396048; 31806759; 32427585
- S960 phosphorylation: IQSITDEsRGSIRRK | domain SLC12 | function: activity, induced | PMID 38066086
- S963 phosphorylation: ITDESRGsIRRKNPA | domain SLC12 | function: intracellular localization | PMID 34445881; 34752143
- T1006 phosphorylation: TDPEVHLtWTKDKSV | process: neural plasticity | note: regulates hyperpolarizing synaptic inhibition and adulthood cognitive function | PMID 31396048
- T1008 phosphorylation: PEVHLTWtKDKSVAE | domain SLC12 | function: activity, inhibited | note: transport activity decreased | PMID 27025876; 30201606
- T1029 phosphorylation: TDPEVHLtWTKDKSV | function: protein degradation; molecular association, regulation; ubiquitination; activity, inhibited | process: cell growth, altered | protein binding: FBXL4 (induced) | note: necessary for neuronal proliferation and /or migration in developing forebrain | PMID 31615901; 36973513
- Y1109 phosphorylation: NRNGDENyMEFLEVL | domain SLC12 | function: protein degradation | note: decreases the cell surface stability of SLC12A5 (aka KCC2) | PMID 20600929
